Pathway figure: NFKB signaling pathway (nt06516)
Paper: Integrated Bioinformatics and Experimental Analysis Revealed Crosstalk Between IL-6, Autophagy, Ubiquitination, and Key miRNAs in Female Infertility: Insights from Ovarian Endometriosis and Polycystic Ovary Syndrome. Saber Nahdi, et al. Cells. 2025 Nov;14(21). PMC12610108, F13
Text mining of the figure suggests these Homo sapiens genes: LAT, BCR, SYK, LYN, BLNK, BTK, ATM, MYD88, TRAF6, TRADD, XIAP, CYLD, EDAR, TRAF3, TRIM25, MT-CO2, LBP, CD14, TIRAP, TLR4, CNTF, EGF, NGF, LTA, LTB, LTBR

Caption: The NF-κB signaling pathway (nt06516). It depicts the canonical and non-canonical NF-κB activation pathways. Genes highlighted in red (TRAF6) represent key nodes targeted by miR-146a-5p, indicating their role in suppressing inflammatory signaling downstream of IL-6 and other cytokines
